# Anemia, Hemolytic, Congenital Nonspherocytic
Organism: Homo sapiens
Source: DisGeNet, disease

Members (3):
G6PD, NT5C3A, TPI1